Reaction: H2O + Taurine + Acceptor <-> NH3 + Sulfoacetaldehyde + Reduced acceptor (SABIO-RK)
Pathways: Taurine and hypotaurine metabolism
KEGG Reaction: R07167